MNXR164639: cysteine-type anaerobic sulfatase-maturating enzyme

Reaction: 5'-deoxyadenosine (MNXM1103313) + hydrogen sulfide (MNXM1366460) + L-3-oxoalanine residue (MNXM148776) + 2 H(+) (MNXM1) + L-methionine (MNXM738804) = S-adenosyl-L-methionine (MNXM1363767) + a [sulfatase]-L-cysteine (MNXM148777) + H2O (WATER)
Mass and charge balanced.
Compounds:
- 5'-deoxyadenosine (MNXM1103313; chebi:17319), C10H13N5O3, charge 0, SMILES C[C@H]1O[C@@H](N2C=NC3=C2N=CN=C3N)[C@H](O)[C@@H]1O
- hydrogen sulfide (MNXM1366460; chebi:29919), HS, charge -1, SMILES [H][S-]
- L-3-oxoalanine residue (MNXM148776; chebi:85621), C3H3NO2*2, charge 0, SMILES [*]N[C@@H](C=O)C([*])=O
- H(+) (MNXM1; mnx:PROTON), H, charge 1, SMILES [H+]
- L-methionine (MNXM738804; chebi:57844), C5H11NO2S, charge 0, SMILES CSCC[C@H]([NH3+])C(=O)[O-]
- S-adenosyl-L-methionine (MNXM1363767; chebi:59789), C15H23N6O5S, charge 1, SMILES C[S+](CC[C@H]([NH3+])C(=O)[O-])C[C@H]1O[C@@H](N2C=NC3=C2N=CN=C3N)[C@H](O)[C@@H]1O
- a [sulfatase]-L-cysteine (MNXM148777; metacycM:Sulfatase-L-cysteine), C3H5NOS*2, charge 0, SMILES [*]N[C@@H](CS)C([*])=O
- H2O (WATER; mnx:WATER), H2O, charge 0, SMILES [H]O[H]
EC numbers: 1.8.98.7 (cysteine-type anaerobic sulfatase-maturating enzyme)

The same reaction in each source database:
- MetaCyc RXN-20178: S-adenosyl-L-methionine + a [sulfatase]-L-cysteine + H2O => a [sulfatase]-3-oxo-L-alanine + 5'-deoxyadenosine + L-methionine + hydrogen sulfide + H+
